PLA2G2A (Homo sapiens): relations recorded in KEGG
The pairs below are inferred automatically from reactions and complexes. Any citations are for those, not for the pair itself.

PLA2G2A catalyses a step that follows the step catalysed by ACAA1; ACOT12; ACOT4; AWAT2; CPT1A; CPT1B; CPT1C; CPT2; DLAT; ELOVL6; GCAT; GNPNAT1; LRAT; PIGG; SOAT1.
PLA2G2A catalyses a step that precedes the step catalysed by AACS; AASDHPPT; ACAA1; ACER3; ALDH3A1; ALDH3A2; AWAT2; CPT1A; CPT1B; CPT1C; CPT2; DLAT; ELOVL6; GCAT; LRAT; SOAT1.